Pathway: pyridoxine 5'-phosphate biosynthesis
Organism: Buchnera aphidicola subsp. Acyrthosiphon pisum (strain 5A)

Class: Cofactor biosynthesis

Sub-pathway: pyridoxine 5'-phosphate from D-erythrose 4-phosphate
Step 3 of 5: Phosphoserine aminotransferase, gene serC (BUAP5A_305), UniProt B8D9A2, EC 2.6.1.52
  O-phospho-L-serine + 2-oxoglutarate = 3-phosphooxypyruvate + L-glutamate [RHEA:14329]
  4-(phosphooxy)-L-threonine + 2-oxoglutarate = (R)-3-hydroxy-2-oxo-4-phosphooxybutanoate + L-glutamate [RHEA:16573]
  Cofactors: pyridoxal 5'-phosphate
  Location: Cytoplasm
  Function: Catalyzes the reversible conversion of 3-phosphohydroxypyruvate to phosphoserine and of 3-hydroxy-2-oxo-4-phosphonooxybutanoate to phosphohydroxythreonine.
  Evidence for the pathway: by sequence model
